Bethanidine
Homo sapiens, Comparative Toxicogenomics Database, MeSH D001627

Effects on cell and tissue processes:
- Bethanidine affects regulation of blood pressure, in Cardiovascular System (PMID 526399)
- [Bethanidine co-treated with Labetalol] results in decreased regulation of blood pressure, in Cardiovascular System (PMID 526399)
- [Bethanidine co-treated with Labetalol] results in decreased regulation of heart rate, in Cardiovascular System (PMID 526399)
